6-aminohexanoate-oligomer exohydrolase
KEGG ortholog K01453
Symbol: nylB
EC: 3.5.1.46

Reactions catalysed
* N-(6-Aminohexanoyl)-6-aminohexanoate + H2O <=> 2 6-Aminohexanoate (R00059)
* [N-(6-Aminohexanoyl)]n(n) + H2O <=> [N-(6-Aminohexanoyl)]n(n-1) + 6-Aminohexanoate (R10975)
* [N-(6-Aminohexanoyl)]n <=> N-(6-Aminohexanoyl)-6-aminohexanoate (R10979)

Pathways
* Caprolactam degradation (map00930)
* Microbial metabolism in diverse environments (map01120)

Functional classification
* Enzymes > 3. Hydrolases > 3.5  Acting on carbon-nitrogen bonds, other than peptide bonds > 3.5.1  In linear amides > 3.5.1.46  6-aminohexanoate-oligomer exohydrolase

Cross-references
* GO: 0019875

References
* Negoro S. Biodegradation of nylon oligomers. Appl Microbiol Biotechnol 54:461-6 (2000) doi:10.1007/s002530000434
* Okada H et al. Evolutionary adaptation of plasmid-encoded enzymes for degrading nylon oligomers. Nature 306:203-6 (1983) PMID:6646204
